P3H1 (leucine proline-enriched proteoglycan (leprecan) 1)
Signalling relations curated in SPIKE. Organism: Homo sapiens.

Interacts with: H2AX (IP) [PMID 20000738]